Organism: Arabidopsis thaliana
Source: PlantGSEA

Genes (14):
AT1G48090 AT1G69170 AT2G45990 AT5G53540 SPL10 SPL11 SPL13A SPL13B SPL15 SPL2 SPL4 SPL5 SPL9 STRS2

Gene set: BREAKFIELD_PREDICTED_ATH-MIR157C
Predicted targets of ath-miR157c according to Breakfield et al., Genome Research 2011.
Collection: other
